Organism: Saccharomyces cerevisiae S288C
Source: YeastPathways SGD 22.5

Reactions in order:
1. L-valine + 2-oxoglutarate <=> L-glutamate + 3-methyl-2-oxobutanoate (EC 2.6.1.42)
   enzyme: branched-chain amino acid transaminase, encoded by BAT2 (YJR148W); evidence: PMID 8798704, 10989445, 8702755
   enzyme: L-valine:2-oxoglutarate aminotransferase, encoded by BAT1 (YHR208W); evidence: experimental, PMID 8798704, 8702755
2. reaction without a stored equation
3. reaction without a stored equation

Genes (11): BAT2, BAT1, PDC1, PDC5, PDC6, ADH1, ADH2, ADH3, ADH4, ADH5, SFA1

This is the pathway valine degradation

Identifier: PWY3O-4105
Synonyms: Ehrlich pathway
Pathway class: L-valine Degradation
Evidence: experimental
References: PMID 9748245, 10989420, 8798704, 10989445, 8702755

Summary:
While Saccharomyces cerevisiae can use most amino acids as their sole nitrogen source, they can only use a few amino acids as a carbon source to support growth. This is in contrast to most eukaryotes and some fungi, which can metabolize amino acids completely, utilizing them as sole sources of carbon and nitrogen. S. cerevisiae degrade the branched-chain amino acids (valine, leucine, and iso-leucine) and the aromatic amino acids (tryptophan, phenylalanine, and tyrosine) via the Ehrlich pathway [PMID 10989420]. This pathway is comprised of the following steps: 1) deamination of the amino acid to the corresponding alpha-keto acid; 2) decarboxylation of the resulting alpha-keto acid to the respective aldehyde; and, 3) reduction of the aldehyde to form the corresponding long chain or complex alcohol, known as a fusel alcohol or fusel oil [PMID 10989420]. Fusel alcohols are important flavor and aroma compounds in yeast-fermented food products and beverages (as reported in [PMID 9546164].

Each of the three steps in branched-chain amino acid degradation can be catalyzed by more than one isozyme; which enzyme is used appears to depend on the amino acid, the carbon source and the stage of growth of the culture [PMID 12499363]. In valine degradation, the major pyruvate decarboxylases used under most cultivation conditions are Pdc1p and Pdc5p [PMID 9748245, 9546164], while Pdc6p is used under low sulfur conditions (as reported in [PMID 15933030]).
